Xanthones protects lead-induced chronic kidney disease (CKD) via activating Nrf-2 and modulating NF-kB, MAPK pathway
Xanthones protects lead-induced chronic kidney disease (CKD) via activating Nrf-2 and modulating NF-kB, MAPK pathway. Mohammad Nasiruddin Rana, et al. Biochem Biophys Rep. 2020 Mar;21:100718. PMC6920509

Figure.

Candidate Mus musculus genes, from OCR of the figure and alias matching: Nfe2l2, Keap1, Maf, 106821731
